A lipid-related gene of Rattus norvegicus (LIPID MAPS Proteome Database).

EC Number: 1.6.5.3
Catalytic Activity: NADH + ubiquinone + 5 H(+)(In) = NAD(+) + ubiquinol + 4 H(+)(Out). {ECO:0000256 RuleBase:RU003404, ECO:0000256 SAAS:SAAS00061104}.
Function: Core subunit of the mitochondrial membrane respiratory chain NADH dehydrogenase (Complex I) that is believed to belong to the minimal assembly required for catalysis. Complex I functions in the transfer of electrons from NADH to the respiratory chain. The immediate electron acceptor for the enzyme is believed to be ubiquinone
Similarity: Belongs to the complex I subunit 5 family
Subcellular Location: Mitochondrion inner membrane ; Multi-pass membrane protein {ECO:0000256 RuleBase:RU003404, ECO:0000256 SAAS:SAAS00061113}.
KEGG pathways: Metabolic pathways; NADH:ubiquinone oxidoreductase, mitochondria; Oxidative phosphorylation; Parkinson's disease
Reactome pathways: Metabolism; Respiratory electron transport; Respiratory electron transport, ATP synthesis by chemiosmotic coupling, and heat production by uncoupling proteins.; The citric acid (TCA) cycle and respiratory electron transport
GO function: NADH dehydrogenase (ubiquinone) activity (IEA)
GO process: ATP synthesis coupled electron transport (IEA)
GO component: integral component of membrane (IEA); mitochondrial respiratory chain complex I (IEA)
Domains: NADH dehydrogenase subunit 5, C-terminal; NADH-plastoquinone oxidoreductase, chain 5; NADH:quinone oxidoreductase/Mrp antiporter, membrane subunit; NADH:ubiquinone oxidoreductase, chain 5/L, N-terminal

This is ND5, ['NADH dehydrogenase subunit 5'] (Rattus norvegicus).